superpathway of anthocyanin biosynthesis (from pelargonidin 3-O-glucoside) (MetaCyc pathway)

15 reactions in ModelSEED biochemistry, ordered through shared intermediates.

1. Malonyl-CoA + Pelargonidin 3-glucoside <=> CoA + Pelargonidin 3-O-(6-O-malonyl-beta-D-glucoside)
  malonyl-CoA:anthocyanidin-3-O-beta-D-glucoside 6''-O-malonyltransferase, rxn04616; EC 2.3.1.171; dG'0 0.5 +/- 0.6 kcal/mol (eQuilibrator)
2. UDP-L-rhamnose + Pelargonidin 3-glucoside <=> UDP + H+ + Pelargonidin 3-O-rutinoside
  R06802, rxn04617; EC 2.4.1.-; dG'0 -3.6 +/- 0.5 kcal/mol (eQuilibrator)
3. UDP-glucose + Pelargonidin 3-O-rutinoside => UDP + H+ + Pelargonidin 3-rutinoside-5-glucopyranoside
  UDP-glucose:pelargonidin 3-O-rutinoside 5-O-beta-D-glucosyltransferase, rxn04618; EC 2.4.1.116; dG'0 -18.3 +/- 0.5 kcal/mol (eQuilibrator)
4. UDP-glucose + Pelargonidin 3-glucoside <=> UDP + H+ + Pelargonidin 3-O-sophoroside
  R07877, rxn07667; EC 2.4.1.-, 2.4.1.297; dG'0 -1.4 +/- 0.6 kcal/mol (eQuilibrator)
5. Pelargonidin 3-glucoside + UDP-GLUCOSE <=> UDP + H+ + Pelargonidin 3-O-sophoroside
  RXN-8177.c, rxn24665; EC 2.4.1.-; dG'0 -2.1 +/- 0.5 kcal/mol (eQuilibrator)
6. Pelargonidin 3-glucoside + UDP-GLUCOSE => UDP + H+ + pelargonidin-3,5-diglucoside
  RXN-7828.c, rxn24466; EC 2.4.1.-; dG'0 -18.9 +/- 0.4 kcal/mol (eQuilibrator)
7. Caffeoyl-CoA + pelargonidin-3,5-diglucoside <=> CoA + Bisdemalonylsalvianin
  RXN-8138.c, rxn24647; EC 2.3.1.-
8. Malonyl-CoA + Bisdemalonylsalvianin <=> CoA + Monodemalonylsalvianin
  malonyl-CoA:pelargonidin-3-O-(6-caffeoyl-beta-D-glucoside)-5-O-beta-D-glucoside 6'''-O-malonyltransferase, rxn04614; EC 2.3.1.172; dG'0 0.7 +/- 0.6 kcal/mol (eQuilibrator)
9. Malonyl-CoA + Monodemalonylsalvianin <=> CoA + Salvianin
  R06800, rxn04615; EC 2.3.1.-, 2.3.1.214; dG'0 1.8 +/- 0.6 kcal/mol (eQuilibrator)
10. UDP-glucose + Pelargonidin 3-glucoside => UDP + H+ + pelargonidin-3,5-diglucoside
  RXN-7828.c.metaexp.CPD-12575, rxn24467; EC 2.4.1.-; dG'0 -18.3 +/- 0.5 kcal/mol (eQuilibrator)
11. Caffeoyl-CoA + Pelargonidin 3-glucoside <=> CoA + pelargonidin 3-O-beta-D-caffeoylglucoside
  RXN-7997.c, rxn24551; EC 2.3.1.-
12. pelargonidin 3-O-beta-D-caffeoylglucoside + UDP-GLUCOSE => UDP + H+ + Bisdemalonylsalvianin
  RXN-8140.c, rxn24648; EC 2.4.1.-
13. 4-Coumaroyl-CoA + Pelargonidin 3-glucoside <=> CoA + H+ + pelargonidin 3-O-beta-D-p-coumaroylglucoside
  RXN-7998.c, rxn24552; EC 2.3.1.-
14. Pelargonidin 3-O-rutinoside + UDP-GLUCOSE => UDP + H+ + Pelargonidin 3-rutinoside-5-glucopyranoside
  cyanidin-3-rhamnosylglucoside 5-O-glucosyltransferase, rxn24469; EC 2.4.1.116; dG'0 -18.9 +/- 0.4 kcal/mol (eQuilibrator)
15. UDP-glucose + pelargonidin 3-O-beta-D-caffeoylglucoside => UDP + H+ + Bisdemalonylsalvianin
  RXN-8140.c.metaexp.CPD-12575, rxn24649; EC 2.4.1.-

Classes: Anthocyanin Biosynthesis; Flavonoid Biosynthesis; Phenylpropanoid Derivative Biosynthesis; Secondary Metabolite Biosynthesis

Contains: pelargonidin conjugates biosynthesis; salvianin biosynthesis